Organism: Brucella ovis (strain ATCC 25840 / 63/290 / NCTC 10512)

Sub-pathway: glycine from L-serine
Step 1 of 1: Serine hydroxymethyltransferase, gene glyA (BOV_0758), UniProt A5VPU7, EC 2.1.2.1
  (6R)-5,10-methylene-5,6,7,8-tetrahydrofolate + glycine + H2O = (6S)-5,6,7,8-tetrahydrofolate + L-serine [RHEA:15481]
  Cofactors: pyridoxal 5'-phosphate
  Location: Cytoplasm
  Function: Catalyzes the reversible interconversion of serine and glycine with tetrahydrofolate (THF) serving as the one-carbon carrier. This reaction serves as the major source of one-carbon groups required for the biosynthesis of purines, thymidylate, methionine, and other important biomolecules. Also exhibits THF-independent aldolase activity toward beta-hydroxyamino acids, producing glycine and aldehydes, via a retro-aldol mechanism.
  Evidence for the pathway: by sequence model

Pathway: glycine biosynthesis (amino-acid biosynthesis) in Brucella ovis (strain ATCC 25840 / 63/290 / NCTC 10512).
